Organism: Opsanus tau (Oyster toadfish) (Gadus tau)

Sub-pathway: 5-aminolevulinate from glycine
Step 1 of 1: 5-aminolevulinate synthase, non-specific, mitochondrial, gene alas1, UniProt P43091, EC 2.3.1.37
  succinyl-CoA + glycine + H(+) => 5-aminolevulinate + CO2 + CoA [RHEA:12921]
  Cofactors: pyridoxal 5'-phosphate
  Location: Mitochondrion inner membrane; Peripheral membrane protein
Step 1 of 1: 5-aminolevulinate synthase, erythroid-specific, mitochondrial, gene alas2, UniProt P43090, EC 2.3.1.37
  succinyl-CoA + glycine + H(+) => 5-aminolevulinate + CO2 + CoA [RHEA:12921]
  Cofactors: pyridoxal 5'-phosphate
  Location: Mitochondrion inner membrane; Peripheral membrane protein
  Evidence for the pathway: by similarity

Pathway: protoporphyrin-IX biosynthesis (porphyrin-containing compound metabolism) in Opsanus tau (Oyster toadfish) (Gadus tau).
